ACAA1, acetyl-CoA acyltransferase 1 (Macaca mulatta)
====================================================

Lipid-related gene in the LIPID MAPS Proteome Database (LMP013681). Gene ID 696743. UniProt F6SR59.

Map Location: chromosome:2
Similarity: Belongs to the thiolase family.
KEGG pathways: Biosynthesis of unsaturated fatty acids; Fatty acid degradation; Fatty acid metabolism; Metabolic pathways; PPAR signaling pathway; Peroxisome; Valine, leucine and isoleucine degradation; alpha-Linolenic acid metabolism; beta-Oxidation
GO function: palmitoyl-CoA oxidase activity (IEA); transferase activity, transferring acyl groups other than amino-acyl groups (IEA)
GO process: bile acid metabolic process (IEA); fatty acid beta-oxidation (IEA); very long-chain fatty acid metabolic process (IEA)
GO component: membrane (IEA); peroxisome (IEA)
Domains: Thiolase; Thiolase, C-terminal; Thiolase, N-terminal; Thiolase, active site; Thiolase, acyl-enzyme intermediate active site; Thiolase, conserved site; Thiolase-like; Thiolase-like, subgroup